Fatty acid biosynthesis in Pseudomonas aeruginosa (strain LESB58)

Class: Lipid metabolism

Member: 3-hydroxydecanoyl-[acyl-carrier-protein] dehydratase, gene fabA (PLES_37171), UniProt B7UVB1, EC 4.2.1.59, 5.3.3.14
  a (3R)-hydroxyacyl-[ACP] = a (2E)-enoyl-[ACP] + H2O [RHEA:13097]
  (3R)-hydroxydecanoyl-[ACP] = (2E)-decenoyl-[ACP] + H2O [RHEA:41860]
  (2E)-decenoyl-[ACP] = (3Z)-decenoyl-[ACP] [RHEA:23568]
  Location: Cytoplasm
  Evidence for the pathway: by sequence model
Member: Beta-ketoacyl-[acyl-carrier-protein] synthase III, gene fabH (PLES_17311), UniProt B7V4R0, EC 2.3.1.180
  malonyl-[ACP] + acetyl-CoA + H(+) = 3-oxobutanoyl-[ACP] + CO2 + CoA [RHEA:12080]
  Location: Cytoplasm
  Evidence for the pathway: by sequence model
Member: Enoyl-[acyl-carrier-protein] reductase [NADH], gene fabV (PLES_21131), UniProt B7V2Z1, EC 1.3.1.9
  a 2,3-saturated acyl-[ACP] + NAD(+) = a (2E)-enoyl-[ACP] + NADH + H(+) [RHEA:10240]
  Function: Involved in the final reduction of the elongation cycle of fatty acid synthesis (FAS II). Catalyzes the reduction of a carbon-carbon double bond in an enoyl moiety that is covalently linked to an acyl carrier protein (ACP).
  Evidence for the pathway: by sequence model
